UMP biosynthesis via salvage pathway in Exiguobacterium sp. (strain ATCC BAA-1283 / AT1b)

Class: Pyrimidine metabolism

Sub-pathway: UMP from uracil
Step 1 of 1: Uracil phosphoribosyltransferase, gene upp (EAT1b_1318), UniProt C4KYT2, EC 2.4.2.9
  UMP + diphosphate = 5-phospho-alpha-D-ribose 1-diphosphate + uracil [RHEA:13017]
  Cofactors: Mg(2+)
  Regulation: Allosterically activated by GTP.
  Function: Catalyzes the conversion of uracil and 5-phospho-alpha-D-ribose 1-diphosphate (PRPP) to UMP and diphosphate.
  Evidence for the pathway: by sequence model
